Regulog: Zur - Mycobacteriaceae
Species: Mycobacteriaceae
Database: RegPrecise 3
Biological process: Zinc homeostasis
Effector: Zinc ion, (Zn2+)
Regulator family: FUR
Regulator type: Transcription factor
Regulation mode: repressor
Genomes: Mycobacterium tuberculosis H37Rv (21 genes); Mycobacterium sp. JLS (14 genes); Mycobacterium marinum M (22 genes); Mycobacterium avium 104 (11 genes); Mycobacterium smegmatis str. MC2 155 (15 genes); Mycobacterium leprae TN (4 genes); Mycobacterium flavescens PYR-GCK (9 genes); Mycobacterium vanbaalenii PYR-1 (18 genes); Mycobacterium abscessus ATCC 19977 (11 genes)
Most common sites: TGTCGAAAATGATTTTCAATA, TATTGAAAATCATTTTCGACA, TATTGAAAATGATTGCCATTA, TGTCGAAAACTATTTTCAACA, TATCGATAACAGTTTTCATTA, TAATGAAAATCATGTTCAGTA

Regulated gene orthologs, most conserved first:
- rpmB1 (50S ribosomal protein L28): 8 of 9 genomes (Rv0105c, Mjls_5116, MMAR_0292, MAV_4875, MSMEG_6068, Mflv_1312, Mvan_5489, MAB_0334c)
- rpmG1 (50S ribosomal protein L33): 8 of 9 genomes (Rv2057c, Mjls_5115, MMAR_0291, MAV_4876, MSMEG_6067, Mflv_1311, Mvan_5490, MAB_0333c)
- znuA (Zinc ABC transporter, periplasmic-binding protein ZnuA): 8 of 9 genomes (Rv2059, Mjls_5104, MMAR_5071, MAV_0583, MSMEG_6047, Mflv_1454, Mvan_5320, MAB_0577c)
- znuB (Zinc ABC transporter, inner membrane permease protein ZnuB): 8 of 9 genomes (Rv2060, Mjls_5102, MMAR_5073, MAV_0581, MSMEG_6045, Mflv_1456, Mvan_5318, MAB_0575c)
- znuC (Zinc ABC transporter, ATP-binding protein ZnuC): 7 of 9 genomes (Mjls_5103, MMAR_5072, MAV_0582, MSMEG_6046, Mflv_1455, Mvan_5319, MAB_0576c)
- rpsN2 (SSU ribosomal protein S14p): 6 of 9 genomes (Rv2056c, MMAR_0290, MSMEG_6066, Mflv_1310, Mvan_5491, MAB_0332c)
- rpsR1 (30S ribosomal protein S18): 6 of 9 genomes (Rv2055c, MMAR_0289, MSMEG_6065, Mflv_1309, Mvan_5492, MAB_0331c)
- yciC (Putative metal chaperone, involved in Zn homeostasis, GTPase of COG0523 family): 6 of 9 genomes (Rv0106, Mjls_5117, MMAR_0293, MSMEG_6069, Mvan_5332, MAB_0335)
- lamB (Conserved hypothetical protein (LamB/YcsF)): 5 of 9 genomes (Mjls_5112, MAV_0580, MSMEG_6054, Mvan_5327, MAB_0574c)
- Rv0282 (Conserved hypothetical protein (AAA ATPase?)): 4 of 9 genomes (Rv0282, MMAR_0541, MAV_4871, ML2537)
- Rv0283 (hypothetical protein Rv0283): 4 of 9 genomes (Rv0283, MMAR_0542, MAV_4870, ML2536)
- rpmE2 (50S ribosomal protein L31): 4 of 9 genomes (MMAR_0294, MSMEG_6070, Mvan_5333, MAB_0336)
- Rv0284 (conserved hypothetical protein): 3 of 9 genomes (Rv0284, MMAR_0543, ML2535)
- Rv0285 (PE domain-containing protein): 3 of 9 genomes (Rv0285, MMAR_0544, ML2534)
- ppe3 (PPE family protein, PPE3): 3 of 9 genomes (Rv0280, MMAR_0538, MAV_4349)
- znr (Zinc homeostasis transcriptional regulator Znr, ArsR family): 3 of 9 genomes (Mjls_3457, MSMEG_4486, Mvan_3819)
- zur (Zinc homeostasis transcriptional regulator Zur, Fur family): 3 of 9 genomes (Mjls_3458, MSMEG_4487, Mvan_3820)
- Mflv_3560 (putative secreted protein): 3 of 9 genomes (Mjls_5107, Mflv_3560, Mvan_5323)
- znuC2 (Zinc ABC transporter, ATP-binding protein ZnuC): 3 of 9 genomes (Mjls_5111, MSMEG_6052, Mvan_5326)
- yciC3 (Putative metal chaperone, involved in Zn homeostasis, GTPase of COG0523 family): 3 of 9 genomes (MAV_4874, Mflv_1313, Mvan_5488)
- yciC2 (Putative metal chaperone, involved in Zn homeostasis, GTPase of COG0523 family): 3 of 9 genomes (MSMEG_6048, Mvan_5321, MAB_1046c)
- Rv0286 (PPE protein): 2 of 9 genomes (Rv0286, MMAR_0545)
- Rv0287 (PE family protein): 2 of 9 genomes (Rv0287, MMAR_0546)
- Rv0288 (hypothetical protein Rv0288): 2 of 9 genomes (Rv0288, MMAR_0547)
- Rv0289 (hypothetical protein Rv0289): 2 of 9 genomes (Rv0289, MMAR_0548)
- Rv0290 (hypothetical protein Rv0290): 2 of 9 genomes (Rv0290, MMAR_0549)
- Rv0291 (Extracellular subtilisin-like protease precursor (EC 3.4.21.-)): 2 of 9 genomes (Rv0291, MMAR_0550)
- Rv0292 (hypothetical protein Rv0292): 2 of 9 genomes (Rv0292, MMAR_0551)
- Rv0281 (hypothetical protein Rv0281): 2 of 9 genomes (Rv0281, MMAR_0539)
- znuB2 (Zinc ABC transporter, inner membrane permease protein ZnuB): 2 of 9 genomes (Mjls_5110, Mvan_5325)
- znuA2 (Zinc ABC transporter, periplasmic-binding protein ZnuA): 2 of 9 genomes (Mjls_5108, Mvan_5324)
- rpmB2 (50S ribosomal protein L28): 1 of 9 genomes (Rv2058c)
- bluB (Cobalamin biosynthesis protein BluB @ 5,6-dimethylbenzimidazole synthase, flavin destructase family): 1 of 9 genomes (MSMEG_6053)
